Type: complex
Organism: Homo sapiens

Targets:
- [this complex] up-regulates the activity of F10 by binding. PMID 32665005
- [this complex] up-regulates the activity of F9 by binding. PMID 32665005
- [this complex] up-regulates the activity of F7 by cleavage at Arg212. PMID 12524220
- [this complex] down-regulates the activity of F5 by cleavage at Arg737, Arg1220, Arg1046, Arg707. PMID 10026263
- [this complex] down-regulates the activity of F8 by cleavage at Arg391, Arg355, Arg759. PMID 10350471

Regulator: Factor FVIIa:TF
Identifier: SIGNOR-C319
Members: F7, F3